Left side:
- (3S,22S)-2,3:22,23-diepoxysqualene [(3S,22S)-2,3:22,23-diepoxy-2,3,22,23-tetrahydrosqualene]: CHEBI:138307; formula C30H50O2, charge 0; SMILES C/C(=C\CC/C=C(\C)CC/C=C(\C)CC[C@@H]1OC1(C)C)CC/C=C(\C)CC[C@@H]1OC1(C)C
Right side:
- (24S)-24,25-epoxycucurbitadienol: CHEBI:229949; formula C30H50O2, charge 0; SMILES C[C@H](CC[C@@H]1OC1(C)C)[C@H]1CC[C@@]2(C)[C@@H]3CC=C4[C@@H](CC[C@H](O)C4(C)C)[C@]3(C)CC[C@]12C
Reaction SMILES (left to right): C/C(=C\CC/C=C(\C)CC/C=C(\C)CC[C@@H]1OC1(C)C)CC/C=C(\C)CC[C@@H]1OC1(C)C>>[H][C@@]12C/C=C3/C(C)(C)[C@@H](O)CC[C@@]3([H])[C@]1(C)CC[C@@]1(C)[C@@]2(C)CC[C@]1([H])[C@H](C)CC[C@@H]1OC1(C)C
Status: approved, chemically balanced.

Enzymes curated in Swiss-Prot (1 proteins, 1 organisms):
- Siraitia grosvenorii (Monk's fruit) (Momordica grosvenorii): CBQ, Cucurbitadienol synthase (K7NBZ9; physiological direction left-to-right; experimental; PMID:27821754)

Literature: PMID:27821754

These participants make up RHEA:81851: (3S,22S)-2,3:22,23-diepoxysqualene = (24S)-24,25-epoxycucurbitadienol
